Ortholog: tripartite motif-containing protein 54
KEGG ortholog K10653
Symbol: TRIM54, MURF3

## Pathways
* Cytoskeleton in muscle cells (map04820)

## Functional classification
* KEGG Orthology (KO) > Brite Hierarchies > Protein families: genetic information processing > Ubiquitin system
* Ubiquitin system > Ubiquitin ligases (E3) > Single Ring-finger type E3 > TRIM/RBCC proteins

## Genes in model organisms
* Homo sapiens (human): TRIM54
* Mus musculus (house mouse): Trim54
* Rattus norvegicus (rat): Trim54
* Danio rerio (zebrafish): trim54

## References
* Spencer JA et al. Regulation of microtubule dynamics and myogenic differentiation by MURF, a striated muscle RING-finger protein. J Cell Biol 150:771-84 (2000) doi:10.1083/jcb.150.4.771
* Meroni G and Diez-Roux G. TRIM/RBCC, a novel class of 'single protein RING finger' E3 ubiquitin ligases. Bioessays 27:1147-57 (2005) doi:10.1002/bies.20304
